Peroxiredoxin TSA2 (TSA2, YDR453C, UniProt Q04120); also called Cytoplasmic thiol peroxidase 2, cTPx 2, Thiol-specific antioxidant protein 2, Thioredoxin peroxidase 2

Organism: Saccharomyces cerevisiae S288C
EC: 1.11.1.24
Location: Cytoplasm
General function: Posttranslational modification, protein turnover, chaperones
Specific function: Reduces peroxides. May play an important role in eliminating peroxides generated during metabolism

Gene Ontology:
Function: catalytic activity; oxidoreductase activity; oxidoreductase activity, acting on paired donors, with incorporation or reduction of molecular oxygen; peroxiredoxin activity; antioxidant activity
Process: cellular process; cellular homeostasis; cell redox homeostasis

References:
PMID 9169867, PMID 10681558, PMID 14562106